Curated chemical-gene interactions, Comparative Toxicogenomics Database
Organism: Homo sapiens

The compound results in increased expression of mRNA:
- AKR1B10, GCLC, GCLM, GPAT3, LIF, SLC7A11, SQSTM1, SRXN1 (PMID 26198647)

The compound binds to protein:
- NAT2 (PMID 29180287)

Interactions in context:
- CYP2A6 protein results in increased oxidation of the compound (PMID 1740010)
- alpha-naphthoflavone inhibits the reaction [CYP3A4 protein results in increased oxidation of the compound] (PMID 1740010)
- CYP3A4 protein results in increased oxidation of the compound (PMID 1740010)
- Gestodene inhibits the reaction [CYP3A4 protein results in increased oxidation of the compound] (PMID 1740010)
- Troleandomycin inhibits the reaction [CYP3A4 protein results in increased oxidation of the compound] (PMID 1740010)
- MPO protein affects the metabolism of the compound (PMID 9288889)
- NAT2 protein results in increased acetylation of the compound (PMID 29180287)
- NAT2 protein results in increased acetylation of the compound analog (PMID 29180287)
- PTGS1 protein results in increased metabolism of the compound (PMID 11159734)
- PTGS2 protein results in increased metabolism of the compound (PMID 11159734)

Compound: Methylenebis(chloroaniline) (MeSH D008753)
